EC 3.1.3.39: streptomycin-6-phosphatase

Reaction catalysed:
- streptomycin 6-phosphate + H2O = streptomycin + phosphate
Comments:
- Also acts on dihydrostreptomycin 3'alpha,6-bisphosphate and streptidine 6-phosphate.
Class: Hydrolases (EC 3.-.-.-) > Acting on ester bonds (EC 3.1.-.-) > Phosphoric monoester hydrolases (EC 3.1.3.-)
Rhea reactions: streptomycin 6-phosphate + H2O = streptomycin + phosphate (RHEA:10688)
Cofactors recorded on its proteins: Mg(2+) (1), Zn(2+) (1)
Pathways recorded on its proteins:
- Antibiotic biosynthesis; streptomycin biosynthesis (1)

Swiss-Prot proteins (1 in 1 organisms):
- Streptomyces griseus: strK (P09401)
